folate receptor alpha
Class: protein
Family: Tumour-associated antigens
Genes: human FOLR1

Ligands:
1. Approved drug: mirvetuximab soravtansine (antibody, binding; pKd 10.1; human; PMID 25904506)
2. rinatabart sesutecan (antibody, binding; human)